Organism: Wolinella succinogenes (strain ATCC 29543 / DSM 1740 / CCUG 13145 / JCM 31913 / LMG 7466 / NCTC 11488 / FDC 602W) (Vibrio succinogenes)

Sub-pathway: AMP from IMP
Step 1 of 2: Adenylosuccinate synthetase, gene purA (WS2056), UniProt Q7M7V8, EC 6.3.4.4
  IMP + L-aspartate + GTP = N(6)-(1,2-dicarboxyethyl)-AMP + GDP + phosphate + 2 H(+) [RHEA:15753]
  Cofactors: Mg(2+)
  Location: Cytoplasm
  Evidence for the pathway: by sequence model

Pathway: AMP biosynthesis via de novo pathway (purine metabolism) in Wolinella succinogenes (strain ATCC 29543 / DSM 1740 / CCUG 13145 / JCM 31913 / LMG 7466 / NCTC 11488 / FDC 602W) (Vibrio succinogenes).
